# ATP-binding cassette, subfamily F, member 1
KEGG ortholog K06184
Symbol: ABCF1

[Functional classification]
* KEGG Orthology (KO) > Brite Hierarchies > Protein families: genetic information processing > Translation factors
* Translation factors > Eukaryotic type > Initiation factors > Initiation associated factors

[Genes in model organisms]
* Homo sapiens (human): ABCF1
* Mus musculus (house mouse): Abcf1
* Drosophila melanogaster (fruit fly): CG1703
* Caenorhabditis elegans (nematode): abcf-1
* Arabidopsis thaliana (thale cress): ABCF4
* Rattus norvegicus (rat): Abcf1
* Danio rerio (zebrafish): abcf1
* Oryza sativa japonica (Japanese rice): 4333216

[Cross-references]
* TC: 3.A.1.121.7 3.A.1.121.8

[References]
* Paytubi S et al. ABC50 promotes translation initiation in mammalian cells. J Biol Chem 284:24061-73 (2009) doi:10.1074/jbc.M109.031625
